# References for The Drug/Metabolite Transporter (DMT) Superfamily (TC 2.A.7) (part 1 of 2)

and Quamme GA. (2010). Molecular identification of ancient and modern mammalian magnesium transporters. Am J Physiol Cell Physiol. 298(3):C407-29.
Abe, M., H. Hashimoto, and K. Yoda. (1999). Molecular characterization of Vig4/Vrg4 GDP-mannose transporter of the yeast Saccharomyces cerevisiae. FEBS Lett. 458: 309-312.
Abeijon, C., E.C. Mandon, and C.B. Hirschberg. (1997). Transporters of nucleotide sugars, nucleotide sulfate and ATP in the Golgi apparatus. Trends. Biochem. Sci. 22: 203-207.
Abeijon, C., P.W. Robbins, and C.B. Hirschberg. (1996). Molecular cloning of the Golgi apparatus uridine diphosphate-N-acetylglucosamine transporter from Kluyveromyces lactis. Proc. Natl. Acad. Sci. USA 93: 5963-5968.
Adewuyi, E.O., Y. Sapkota, International Endogene Consortium Iec, andMe Research Team, International Headache Genetics Consortium Ihgc, A. Auta, K. Yoshihara, M. Nyegaard, L.R. Griffiths, G.W. Montgomery, D.I. Chasman, and D.R. Nyholt. (2020). Shared Molecular Genetic Mechanisms Underlie Endometriosis and Migraine Comorbidity. Genes (Basel) 11:.
Afroz, S., A.M. El-Ganiny, D.A. Sanders, and S.G. Kaminskyj. (2011). Roles of the Aspergillus nidulans UDP-galactofuranose transporter, UgtA in hyphal morphogenesis, cell wall architecture, conidiation, and drug sensitivity. Fungal Genet Biol 48: 896-903.
Airich, L.G., I.S. Tsyrenzhapova, O.V. Vorontsova, A.V. Feofanov, V.G. Doroshenko, and S.V. Mashko. (2010). Membrane topology analysis of the Escherichia coli aromatic amino acid efflux protein YddG. J. Mol. Microbiol. Biotechnol. 19: 189-197.
Aké, F.M., P. Joyet, J. Deutscher, and E. Milohanic. (2011). Mutational analysis of glucose transport regulation and glucose-mediated virulence gene repression in Listeria monocytogenes. Mol. Microbiol. 81: 274-293.
Ament, C.E., S. Steinmann, K. Evert, G.M. Pes, S. Ribback, I. Gigante, E. Pizzuto, J.M. Banales, P.M. Rodrigues, P. Olaizola, H. Wang, G. Giannelli, X. Chen, M. Evert, and D.F. Calvisi. (2023). Aberrant fucosylation sustains the NOTCH and EGFR/NF-kB pathways and has a prognostic value in human intrahepatic cholangiocarcinoma. Hepatology. [Epub: Ahead of Print]
Andersen, P.K., L. Veng, H.R. Juul-Madsen, R.K. Vingborg, C. Bendixen, and B. Thomsen. (2007). Gene expression profiling, chromosome assignment and mutational analysis of the porcine Golgi-resident UDP-N-acetylglucosamine transporter SLC35A3. Mol. Membr. Biol. 24: 519-530.
Antony, H.A., N.S. Topno, S.N. Gummadi, D. Siva Sankar, R. Krishna, and S.C. Parija. (2018). In silico modeling of Plasmodium falciparum chloroquine resistance transporter protein and biochemical studies suggest its key contribution to chloroquine resistance. Acta Trop 189: 84-93. [Epub: Ahead of Print]
Ashikov, A., F. Routier, J. Fuhlrott, Y. Helmus, M. Wild, R. Gerardy-Schahn, and H. Bakker. (2005). The human solute carrier gene SLC35B4 encodes a bifunctional nucleotide sugar transporter with specificity for UDP-xylose and UDP-N-acetylglucosamine. J. Biol. Chem. 280: 27230-27235.
Baitsch, D., C. Sandu, R. Brandsch, and G.L. Igloi. (2001). Gene cluster on pAO1 of Arthrobacter nicotinovorans involved in degradation of the plant alkaloid nicotine: cloning, purification, and characterization of 2,6-dihydroxypyridine 3-hydroxylase. J. Bacteriol. 183: 5262-5267.
Bakker, H., F. Routier, S. Oelmann, W. Jordi, A. Lommen, R. Gerardy-Schahn, and D. Bosch. (2005). Molecular cloning of two Arabidopsis UDP-galactose transporters by complementation of a deficient Chinese hamster ovary cell line. Glycobiology 15: 193-201.
Basting, D., M. Lorch, I. Lehner, and C. Glaubitz. (2008). Transport cycle intermediate in small multidrug resistance protein is revealed by substrate fluorescence. FASEB J. 22: 365-373.
Bay, D.C. and R.J. Turner. (2009). Diversity and evolution of the small multidrug resistance protein family. BMC Evol Biol 9: 140.
Bay, D.C., K.L. Rommens, and R.J. Turner. (2008). Small multidrug resistance proteins: a multidrug transporter family that continues to grow. Biochim. Biophys. Acta. 1778: 1814-1838.
Beeler, T., K. Gable, C. Zhao, and T. Dunn. (1994). A novel protein, CSG2p, is required for Ca2+ regulation in Saccharomyces cerevisiae. J. Biol. Chem. 269: 7279-7284.
Berg, M., H. Hilbi, and P. Dimroth. (1997). Sequence of a gene cluster from Malonomonas rubra encoding components of the malonate decarboxylase Na+ pump and evidence for their function. Eur J Biochem 245: 103-115.
Berger, F., G.M. Gomez, C.P. Sanchez, B. Posch, G. Planelles, F. Sohraby, A. Nunes-Alves, and M. Lanzer. (2023). pH-dependence of the Plasmodium falciparum chloroquine resistance transporter is linked to the transport cycle. Nat Commun 14: 4234.
Berninsone, P., H.Y. Hwang, I. Zemtseva, H.R. Horvitz, and C.B. Hirschberg. (2001). SQV-7, a protein involved in Caenorhabditis elegans epithelial invagination and early embryogenesis, transports UDP-glucuronic acid, UDP-N- acetylgalactosamine, and UDP-galactose. Proc. Natl. Acad. Sci. USA 98: 3738-3743.
Berninsone, P., M. Eckhardt, R. Gerardy-Schahn, and C.B. Hirschberg. (1997). Functional expression of the murine Golgi CMP-sialic acid transporter in Saccharomyces cerevisiae. J. Biol. Chem. 272: 12616-12619.
Besnard, J., C. Zhao, J.C. Avice, S. Vitha, A. Hyodo, G. Pilot, and S. Okumoto. (2018). Arabidopsis UMAMIT24 and 25 are amino acid exporters involved in seed loading. J Exp Bot 69: 5221-5232.
Besnard, J., R. Pratelli, C. Zhao, U. Sonawala, E. Collakova, G. Pilot, and S. Okumoto. (2016). UMAMIT14 is an amino acid exporter involved in phloem unloading in Arabidopsis roots. J Exp Bot 67: 6385-6397.
Binet, R., R.E. Fernandez, D.J. Fisher, and A.T. Maurelli. (2011). Identification and characterization of the Chlamydia trachomatis L2 S-adenosylmethionine transporter. MBio 2: e51-5111.
Bray, P.G., R.E. Martin, L. Tilley, S.A. Ward, K. Kirk, and D.A. Fidock. (2005). Defining the role of PfCRT in Plasmodium falciparum chloroquine resistance. Mol. Microbiol. 56: 323-333.
Buppan, P., S. Seethamchai, N. Kuamsab, P. Harnyuttanakorn, C. Putaporntip, and S. Jongwutiwes. (2018). Multiple Novel Mutations in Chloroquine Resistance Transporter Gene during Implementation of Artemisinin Combination Therapy in Thailand. Am J Trop Med Hyg. [Epub: Ahead of Print]
Burska, U.L. and J.N. Fletcher. (2014). Two plasmid-encoded genes of enteropathogenic Escherichia coli strain K798 promote invasion and survival within HEp-2 cells. APMIS 122: 922-930.
Caffaro, C.E., C.B. Hirschberg, and P.M. Berninsone. (2006). Independent and simultaneous translocation of two substrates by a nucleotide sugar transporter. Proc. Natl. Acad. Sci. USA 103: 16176-16181.
Caffaro, C.E., K. Luhn, H. Bakker, D. Vestweber, J. Samuelson, P. Berninsone, and C.B. Hirschberg. (2008). A single Caenorhabditis elegans Golgi apparatus-type transporter of UDP-glucose, UDP-galactose, UDP-N-acetylglucosamine, and UDP-N-acetylgalactosamine. Biochemistry 47: 4337-4344.
Carruthers, M.D., B.H. Bellaire, and F.C. Minion. (2010). Exploring the response of Escherichia coli O157:H7 EDL933 within Acanthamoeba castellanii by genome-wide transcriptional profiling. FEMS Microbiol. Lett. 312: 15-23.
Castro, R., A.R. Neves, L.L. Fonseca, W.A. Pool, J. Kok, O.P. Kuipers, and H. Santos. (2009). Characterization of the individual glucose uptake systems of Lactococcus lactis: mannose-PTS, cellobiose-PTS and the novel GlcU permease. Mol. Microbiol. 71: 795-806.
Cedzich, A., H. Stransky, B. Schulz, and W.B. Frommer. (2008). Characterization of cytokinin and adenine transport in Arabidopsis cell cultures. Plant Physiol. 148: 1857-1867.
Chan, K.F., P. Zhang, and Z. Song. (2010). Identification of essential amino acid residues in the hydrophilic loop regions of the CMP-sialic acid transporter and UDP-galactose transporter. Glycobiology 20: 689-701.
Chanket, W., M. Pipatthana, A. Sangphukieo, P. Harnvoravongchai, S. Chankhamhaengdecha, T. Janvilisri, and M. Phanchana. (2024). The complete catalog of antimicrobial resistance secondary active transporters in : evolution and drug resistance perspective. Comput Struct Biotechnol J 23: 2358-2374.
Chen, Y.J., O. Pornillos, S. Lieu, C. Ma, A.P. Chen, and G. Chang. (2007). X-ray structure of EmrE supports dual topology model. Proc. Natl. Acad. Sci. USA 104: 18999-19004.
Chintala, S., J. Tan, R. Gautam, M.E. Rusiniak, X. Guo, W. Li, W.A. Gahl, M. Huizing, R.A. Spritz, S. Hutton, E.K. Novak, and R.T. Swank. (2007). The Slc35d3 gene, encoding an orphan nucleotide sugar transporter, regulates platelet-dense granules. Blood 109: 1533-1540.
Chung, Y.J. and M.H. Saier, Jr. (2001). SMR-type multidrug resistance pumps. Curr. Opin. Drug. Discov. Dev. 4: 237-245.
Chung, Y.J. and M.H. Saier, Jr. (2002). Overexpression of the Escherichia coli sugE gene confers resistance to a narrow range of quaternary ammonium compounds. J. Bacteriol. 184: 2543-2545.
Contreras, F.X., L. Sánchez-Magraner, A. Alonso, and F.M. Goñi. (2010). Transbilayer (flip-flop) lipid motion and lipid scrambling in membranes. FEBS Lett. 584: 1779-1786.
Cooper, R.A., K.D. Lane, B. Deng, J. Mu, J.J. Patel, T.E. Wellems, X. Su, and M.T. Ferdig. (2007). Mutations in transmembrane domains 1, 4 and 9 of the Plasmodium falciparum chloroquine resistance transporter alter susceptibility to chloroquine, quinine and quinidine. Mol. Microbiol. 63: 270-282.
Coppée, R., A. Sabbagh, and J. Clain. (2020). Structural and evolutionary analyses of the Plasmodium falciparum chloroquine resistance transporter. Sci Rep 10: 4842.
Damodaran, S. and L.C. Strader. (2019). Indole 3-Butyric Acid Metabolism and Transport in. Front Plant Sci 10: 851.
Dassler, T., T. Maier, C. Winterhalter, and A. Böck. (2000). Identification of a major facilitator protein from Escherichia coli involved in efflux of metabolites of the cysteine pathway. Mol. Microbiol. 36: 1101-1112.
Dastvan, R., A.W. Fischer, S. Mishra, J. Meiler, and H.S. Mchaourab. (2016). Protonation-dependent conformational dynamics of the multidrug transporter EmrE. Proc. Natl. Acad. Sci. USA 113: 1220-1225.
De Rossi, E., M. Branzoni, R. Cantoni, A. Milano, G. Riccardi, and O. Ciferri. (1998). mmr, a Mycobacterium tuberculosis gene conferring resistance to small cationic dyes and inhibitors. J. Bacteriol. 180: 6068-6071.
Dean, N., Y.B. Zhang, and J.B. Poster. (1997). The VRG4 gene is required for GDP-mannose transport into the lumen of the golgi in the yeast, Saccharomyces cerevisiae. J. Biol. Chem. 272: 31908-31914.
Defoor, E., M.B. Kryger, and J. Martinussen. (2007). The orotate transporter encoded by oroP from Lactococcus lactis is required for orotate utilization and has utility as a food-grade selectable marker. Microbiology 153: 3645-3659.
Denancé, N., P. Ranocha, N. Oria, X. Barlet, M.P. Rivière, K.A. Yadeta, L. Hoffmann, F. Perreau, G. Clément, A. Maia-Grondard, G.C. van den Berg, B. Savelli, S. Fournier, Y. Aubert, S. Pelletier, B.P. Thomma, A. Molina, L. Jouanin, Y. Marco, and D. Goffner. (2013). Arabidopsis wat1 (walls are thin1)-mediated resistance to the bacterial vascular pathogen, Ralstonia solanacearum, is accompanied by cross-regulation of salicylic acid and tryptophan metabolism. Plant J. 73: 225-239.
Descoteaux, A., Y. Luo, S.J. Turco, and S.M. Beverley. (1995). A specialized pathway affecting virulence glycoconjugates of Leishmania. Science 269: 1869-1872.
Di Fede, E., A. Peron, E.A. Colombo, C. Gervasini, and A. Vignoli. (2021). SLC35F1 as a candidate gene for neurodevelopmental disorders resembling Rett syndrome. Am J Med Genet A 185: 2238-2240.
Doroshenko, V., L. Airich, M. Vitushkina, A. Kolokolova, V. Livshits, and S. Mashko. (2007). YddG from Escherichia coli promotes export of aromatic amino acids. FEMS Microbiol. Lett. 275: 312-318.
Drew, D., D. Sjöstrand, J. Nilsson, T. Urbig, C.N. Chin, J.W. de Gier, and G. von Heijne. (2002). Rapid topology mapping of Escherichia coli inner-membrane proteins by prediction and PhoA/GFP fusion analysis. Proc. Natl. Acad. Sci. USA 99: 2690-2695.
Durães, F., M. Pinto, and E. Sousa. (2018). Medicinal Chemistry Updates on Bacterial Efflux Pump Modulators. Curr. Med. Chem. 25: 6030-6069.
Eckhardt, M., M. Mühlenhoff, A. Bethe, and R. Gerardy-Schahn. (1996). Expression cloning of the Golgi CMP-sialic acid transporter. Proc. Natl. Acad. Sci. USA 93: 7572-7576.
Elbaz, Y., T. Salomon, and S. Schuldiner. (2008). Identification of a glycine motif required for packing in EmrE, a multidrug transporter from Escherichia coli. J. Biol. Chem. 283: 12276-12283.
Engel, J., P.S. Schmalhorst, T. Dörk-Bousset, V. Ferrières, and F.H. Routier. (2009). A single UDP-galactofuranose transporter is required for galactofuranosylation in Aspergillus fumigatus. J. Biol. Chem. 284: 33859-33868.
Escudero, L., V. Mariscal, and E. Flores. (2015). Functional Dependence between Septal Protein SepJ from Anabaena sp. Strain PCC 7120 and an Amino Acid ABC-Type Uptake Transporter. J. Bacteriol. 197: 2721-2730.
Fabbro, D., C. Mio, F. Fogolari, and G. Damante. (2021). A novel de novo NIPA1 missense mutation associated to hereditary spastic paraplegia. J Hum Genet. [Epub: Ahead of Print]
Farenholtz, J., N. Artelt, A. Blumenthal, K. Endlich, H.K. Kroemer, N. Endlich, and O. von Bohlen Und Halbach. (2019). Expression of Slc35f1 in the murine brain. Cell Tissue Res 377: 167-176.
Ferguson, D.J. and J.A. Krzycki. (1997). Reconstruction of trimethylamine-dependent coenzyme M methylation with the trimethylamine corrinoid protein and the isozymes of methyltransferase II from Methanosarcina barkeri. J. Bacteriol. 179: 846-852.
Ferrada, E. and G. Superti-Furga. (2022). A structure and evolutionary-based classification of solute carriers. iScience 25: 105096.
Fiegler, H., J. Bassias, I. Jankovic, and R. Brückner. (1999). Identification of a gene in Staphylococcus xylosus encoding a novel glucose uptake protein. J. Bacteriol. 181: 4929-4936.
Fischer, K., B. Kammerer, M. Gutensohn, B. Arbinger, A. Weber, R.E. Häusler, and U.I. Flügge. (1997). A new class of plastidic phosphate translocators: a putative link between primary and secondary metabolism by the phosphoenolpyruvate/phosphate antiporter. Plant Cell 9: 453-462.
Fleishman, S.J., S.E. Harrington, A. Enosh, D. Halperin, C.G. Tate, and N. Ben-Tal. (2006). Quasi-symmetry in the cryo-EM structure of EmrE provides the key to modeling its transmembrane domain. J. Mol. Biol. 364: 54-67.
Flores, E., R. Pernil, A.M. Muro-Pastor, V. Mariscal, I. Maldener, S. Lechno-Yossef, Q. Fan, C.P. Wolk, and A. Herrero. (2007). Septum-localized protein required for filament integrity and diazotrophy in the heterocyst-forming cyanobacterium Anabaena sp. strain PCC 7120. J. Bacteriol. 189: 3884-3890.
Flügge, U.I. (1992). Reaction mechanism and asymmetric orientation of the reconstituted chloroplast phosphate translocator. Biochim. Biophys. Acta 1110: 112-118.
Flügge, U.I. (1995). Phosphate translocation in the regulation of photosynthesis. J. Exp. Bot. 46: 1317-1323.
Flügge, U.I. (1999). Phosphate translocators in plastids. Annu. Rev. Plant Physiol. Plant Mol. Biol. 50: 27-45.
Flügge, U.I. and H.W. Heldt. (1991). Metabolite translocators of the chloroplast envelope. Ann. Rev. Plant Phys. Plant Mol. Biol. 42: 129-144.
Flügge, U.I., A. Weber, K. Fischer, B. Loddenkötter, and H. Wallmeier. (1992). Structure and function of the chloroplast triose phosphate/phosphate translocator. In N. Murata (ed.), Research in Photosynthesis, Vol. 3. Dordrecht: The Netherlands: Kluwer Academic Publishers, pp. 667-674.
Franke, I., A. Resch, T. Dassler, T. Maier, and A. Böck. (2003). YfiK from Escherichia coli promotes export of O-acetylserine and cysteine. J. Bacteriol. 185: 1161-1166.
Franke, S., G. Grass, C. Rensing, and D.H. Nies. (2003). Molecular analysis of the copper-transporting efflux system CusCFBA of Escherichia coli. J. Bacteriol. 185: 3804-3812.
Fu, J., W. Qin, Q. Tong, Z. Li, Y. Shao, Z. Liu, C. Liu, Z. Wang, and X. Xu. (2022). A novel DNA methylation-driver gene signature for long-term survival prediction of hepatitis-positive hepatocellular carcinoma patients. Cancer Med. [Epub: Ahead of Print]
Fuentes, D.E., C.A. Navarro, J.C. Tantaleán, M.A. Araya, C.P. Saavedra, J.M. Pérez, I.L. Calderón, P.A. Youderian, G.C. Mora, and C.C. Vásquez. (2005). The product of the qacC gene of Staphylococcus epidermidis CH mediates resistance to β-lactam antibiotics in gram-positive and gram-negative bacteria. Res. Microbiol. 156: 472-477.
Ganas, P. and R. Brandsch. (2009). Uptake of L-nicotine and of 6-hydroxy-L-nicotine by Arthrobacter nicotinovorans and by Escherichia coli is mediated by facilitated diffusion and not by passive diffusion or active transport. Microbiology 155: 1866-1877.
Ganas, P., M. Mihasan, G.L. Igloi, and R. Brandsch. (2007). A two-component small multidrug resistance pump functions as a metabolic valve during nicotine catabolism by Arthrobacter nicotinovorans. Microbiology 153: 1546-1555.
Gao, F., F.G. Wang, R.R. Lyu, F. Xue, J. Zhang, and R. Huo. (2018). SLC35E3 identified as a target of novel‑m1061‑5p via microRNA profiling of patients with cardiovascular disease. Mol Med Rep 17: 5159-5167.
Gao, X. and N. Dean. (2000). Distinct protein domains of the yeast golgi GDP-mannose transporter mediate oligomer assembly and export from the endoplasmic reticulum. J. Biol. Chem. 275: 17718-17727.
García Angulo, V.A., H.R. Bonomi, D.M. Posadas, M.I. Serer, A.G. Torres, &.#.1.9.3.;. Zorreguieta, and F.A. Goldbaum. (2013). Identification and characterization of RibN, a novel family of riboflavin transporters from Rhizobium leguminosarum and other proteobacteria. J. Bacteriol. 195: 4611-4619.
Garcia-Martin, C., L. Baldomà, J. Badía, and J. Aguilar. (1992). Nucleotide sequence of the rhaR-sodA interval specifying rhaT in Escherichia coli. J Gen Microbiol 138: 1109-1116.
Gillissen, B., L. Bürkle, B. André, C. Kühn, D. Rentsch, B. Brandl, and W.B. Frommer. (2000). A new family of high-affinity transporters for adenine, cytosine, and purine derivatives in Arabidopsis. Plant Cell 12: 291-300.
Girardi, E., A. César-Razquin, S. Lindinger, K. Papakostas, J. Konecka, J. Hemmerich, S. Kickinger, F. Kartnig, B. Gürtl, K. Klavins, V. Sedlyarov, A. Ingles-Prieto, G. Fiume, A. Koren, C.H. Lardeau, R. Kumaran Kandasamy, S. Kubicek, G.F. Ecker, and G. Superti-Furga. (2020). A widespread role for SLC transmembrane transporters in resistance to cytotoxic drugs. Nat Chem Biol 16: 469-478.
Goelen, J., G. Farrell, J. McGeehan, C.M. Titman, N. J W Rattray, T.N. Johnson, R.D. Horniblow, and H.K. Batchelor. (2023). Quantification of drug metabolising enzymes and transporter proteins in the paediatric duodenum via LC-MS/MS proteomics using a QconCAT technique. Eur J Pharm Biopharm 191: 68-77.
Goto, S., M. Taniguchi, M. Muraoka, H. Toyoda, Y. Sado, M. Kawakita, and S. Hayashi. (2001). UDP-sugar transporter implicated in glycosylation and processing of Notch. Nat. Cell Biol. 3: 816-822.
Goytain, A., R.M. Hines, A. El-Husseini, and G.A. Quamme. (2007). NIPA1(SPG6), the basis for autosomal dominant form of hereditary spastic paraplegia, encodes a functional Mg2+ transporter. J. Biol. Chem. 282: 8060-8068.
Guerin, A., A.S. Aziz, C. Mutch, J. Lewis, C.Y. Go, and S. Mercimek-Mahmutoglu. (2015). Pyridox(am)ine-5-Phosphate Oxidase Deficiency Treatable Cause of Neonatal Epileptic Encephalopathy With Burst Suppression: Case Report and Review of the Literature. J Child Neurol 30: 1218-1225.
Gutiérrez-Preciado, A., A.G. Torres, E. Merino, H.R. Bonomi, F.A. Goldbaum, and V.A. García-Angulo. (2015). Extensive Identification of Bacterial Riboflavin Transporters and Their Distribution across Bacterial Species. PLoS One 10: e0126124.
Gyimesi, G. and M.A. Hediger. (2022). Systematic in silico discovery of novel solute carrier-like proteins from proteomes. PLoS One 17: e0271062.
Hadley, B., T. Litfin, C.J. Day, T. Haselhorst, Y. Zhou, and J. Tiralongo. (2019). Nucleotide Sugar Transporter SLC35 Family Structure and Function. Comput Struct Biotechnol J 17: 1123-1134.
Handford, M.G., F. Sicilia, F. Brandizzi, J.H. Chung, and P. Dupree. (2004). Arabidopsis thaliana expresses multiple Golgi-localised nucleotide-sugar transporters related to GONST1. Mol. Genet. Genomics 272: 397-410.
Hao, G.J., Y.H. Ding, H. Wen, X.F. Li, W. Zhang, H.Y. Su, D.M. Liu, and N.L. Xie. (2017). Attenuation of deregulated miR-369-3p expression sensitizes non-small cell lung cancer cells to cisplatin via modulation of the nucleotide sugar transporter SLC35F5. Biochem. Biophys. Res. Commun. 488: 501-508.
He, G.X., C. Zhang, R.R. Crow, C. Thorpe, H. Chen, S. Kumar, T. Tsuchiya, and M.F. Varela. (2011). SugE, a New Member of the SMR Family of Transporters, Contributes to Antimicrobial Resistance in Enterobacter cloacae. Antimicrob. Agents Chemother. 55: 3954-3957.
He, L., K. Vasiliou, and D.W. Nebert. (2009). Analysis and update of the human solute carrier (SLC) gene superfamily. Hum Genomics 3: 195-206.
He, P., Y. Cai, Y. Wang, Z. Wang, Y. Lyu, T. Li, X. Zhang, and S. Zhou. (2025). Genetic Editing of Promotes Immunity Against. Genes (Basel) 16:.
Hepburn, A.C., N. Lazzarini, R. Veeratterapillay, L. Wilson, J. Bacardit, and R. Heer. (2021). Identification of CNGB1 as a Predictor of Response to Neoadjuvant Chemotherapy in Muscle-Invasive Bladder Cancer. Cancers (Basel) 13:.
Higashi, K., H. Ishigure, R. Demizu, T. Uemura, K. Nishino, A. Yamaguchi, K. Kashiwagi, and K. Igarashi. (2008). Identification of a spermidine excretion protein complex (MdtJI) in Escherichia coli. J. Bacteriol. 190: 872-878.
Hirai, M., M. Arai, S. Hayamichi, A. Uchida, M. Sudo, R. Kubota, N. Shinzawa, and T. Mita. (2025). Deletion of the gene confers reduced piperaquine susceptibility to the rodent malaria parasite. Antimicrob. Agents Chemother. e0158924. [Epub: Ahead of Print]
Hiraoka S., T. Furuichi, G. Nishimura, S. Shibata, M. Yanagishita, D.L. Rimoin, A. Superti-Furga, P.G. Nikkels, M. Ogawa, K. Katsuyama, H. Toyoda, A. Kinoshita-Toyoda, N. Ishida , K. Isono, Y. Sanai, D.H. Cohn, H. KosekI, S. Ikegawa. (2007). Nucleotide-sugar transporter SLC35D1 is critical to chondroitin sulfate synthesis in cartilage and skeletal development in mouse and human. Nat Med. 13: 1363-1367.
Ho, A.M., B.J. Coombes, T.T.L. Nguyen, D. Liu, S.L. McElroy, B. Singh, M. Nassan, C.L. Colby, B.R. Larrabee, R.M. Weinshilboum, M.A. Frye, and J.M. Biernacka. (2020). Mood-Stabilizing Antiepileptic Treatment Response in Bipolar Disorder: A Genome-Wide Association Study. Clin Pharmacol Ther 108: 1233-1242.
Höglund, P.J., K.J. Nordström, H.B. Schiöth, and R. Fredriksson. (2011). The solute carrier families have a remarkably long evolutionary history with the majority of the human families present before divergence of Bilaterian species. Mol Biol Evol 28: 1531-1541.
Hori, H., H. Yoneyama, R. Tobe, T. Ando, E. Isogai, and R. Katsumata. (2011). Inducible L-alanine exporter encoded by the novel gene ygaW (alaE) in Escherichia coli. Appl. Environ. Microbiol. 77: 4027-4034.
Huo, W., Y. Wang, T. Chen, T. Cao, Y. Zhang, Z. Shi, and S. Hou. (2022). Triclosan activates c-Jun/miR-218-1-3p/SLC35C1 signaling to regulate cell viability, migration, invasion and inflammatory response of trophoblast cells in vitro. BMC Pregnancy Childbirth 22: 470.
Ishida N, Yoshioka S, Chiba Y, Takeuchi M, Kawakita M. (1999a). Molecular cloning and functional expression of the human Golgi UDP-N-acetylglucosamine transporter. J Biochem (Tokyo). 126(1):68-77.
Ishida N, Yoshioka S, Iida M, Sudo K, Miura N, Aoki K, Kawakita M. (1999b). Indispensability of transmembrane domains of Golgi UDP-galactose transporter as revealed by analysis of genetic defects in UDP-galactose transporter-deficient murine had-1 mutant cell lines and construction of deletion mutants. J Biochem (Tokyo). 126(6):1107-17.
Ishikawa, H.O., T. Ayukawa, M. Nakayama, S. Higashi, S. Kamiyama, S. Nishihara, K. Aoki, N. Ishida, Y. Sanai, and K. Matsuno. (2010). Two pathways for importing GDP-fucose into the endoplasmic reticulum lumen function redundantly in the O-fucosylation of Notch in Drosophila. J. Biol. Chem. 285: 4122-4129.
Jack, D.L., M.L. Storms, J.H. Tchieu, I.T. Paulsen, and M.H. Saier, Jr. (2000). A broad-specificity multidrug efflux pump requiring a pair of homologous SMR-type proteins. J. Bacteriol. 182: 2311-2313.
Jack, D.L., N.M. Yang, and M.H. Saier, Jr. (2001). The drug/metabolite transporter superfamily. Eur J Biochem 268: 3620-3639.
Jia, K., J. Wang, D. Jiang, Q. Zhao, D. Shen, X. Zhang, Z. Qiu, Y. Wang, C. Lu, and D. Xia. (2024). Bombyx mori triose-phosphate transporter protein inhibits Bombyx mori nucleopolyhedrovirus infection by reducing the cell glycolysis pathway. Int J Biol Macromol 266: 131197.
Jiang, T., J. Yang, H. Yang, W. Chen, K. Ji, Y. Xu, and L. Yu. (2022). SLC35B4 Stabilizes c-MYC Protein by O-GlcNAcylation in HCC. Front Pharmacol 13: 851089.
Julius, A., L. Laur, C. Schanzenbach, and D. Langosch. (2017). BLaTM 2.0, a Genetic Tool Revealing Preferred Antiparallel Interaction of Transmembrane Helix 4 of the Dual-Topology Protein EmrE. J. Mol. Biol. [Epub: Ahead of Print]
Kamel, M.G., N.T. Nam, N.H.B. Han, A.E. El-Shabouny, A.M. Makram, F.A. Abd-Elhay, T.N. Dang, N.L.T. Hieu, V.T.Q. Huong, T.H. Tung, K. Hirayama, and N.T. Huy. (2017). Post-dengue acute disseminated encephalomyelitis: A case report and meta-analysis. PLoS Negl Trop Dis 11: e0005715.
Kamiyama, S., N. Sasaki, E. Goda, K. Ui-Tei, K. Saigo, H. Narimatsu, Y. Jigami, R. Kannagi, T. Irimura, and S. Nishihara. (2006). Molecular cloning and characterization of a novel 3''-phosphoadenosine 5''-phosphosulfate transporter, PAPST2. J. Biol. Chem. 281: 10945-10953.
Kanjo, N., K. Nakahigashi, K. Oeda, and H. Inokuchi. (2001). Isolation and characterization of a cDNA from soybean and its homolog from Escherichia coli, which both complement the light sensitivity of Escherichia coli hemH mutant strain VS101. Genes Genet Syst 76: 327-334.
Kato, K., N. Shitan, T. Shoji, and T. Hashimoto. (2015). Tobacco NUP1 transports both tobacco alkaloids and vitamin B6. Phytochemistry 113: 33-40.
Kawakita, M., N. Ishida, N. Miura, G.H. Sun-Wada, and S. Yoshioka. (1998). Nucleotide sugar transporters: elucidation of their molecular identity and its implication for future studies. J Biochem 123: 777-785.
Kim, J., J.G. Kim, Y. Kang, J.Y. Jang, G.J. Jog, J.Y. Lim, S. Kim, H. Suga, T. Nagamatsu, and I. Hwang. (2004). Quorum sensing and the LysR-type transcriptional activator ToxR regulate toxoflavin biosynthesis and transport in Burkholderia glumae. Mol. Microbiol. 54: 921-934.
Klammt, C., F. Löhr, B. Schäfer, W. Haase, V. Dötsch, H. Rüterjans, C. Glaubitz, and F. Bernhard. (2004). High level cell-free expression and specific labeling of integral membrane proteins. Eur J Biochem 271: 568-580.
Knappe, S., U.I. Flügge, and K. Fischer. (2003). Analysis of the plastidic phosphate translocator gene family in Arabidopsis and identification of new phosphate translocator-homologous transporters, classified by their putative substrate-binding site. Plant Physiol. 131: 1178-1190.
Kolbusz, M.A., R. ter Horst, D.J. Slotboom, and J.S. Lolkema. (2010). Orientation of small multidrug resistance transporter subunits in the membrane: correlation with the positive-inside rule. J. Mol. Biol. 402: 127-138.
Korres, H. and N.K. Verma. (2004). Topological analysis of glucosyltransferase GtrV of Shigella flexneri by a dual reporter system and identification of a unique reentrant loop. J. Biol. Chem. 279: 22469-22476.
Krapivinsky, G., L. Krapivinsky, S.C. Stotz, Y. Manasian, and D.E. Clapham. (2011). POST, partner of stromal interaction molecule 1 (STIM1), targets STIM1 to multiple transporters. Proc. Natl. Acad. Sci. USA 108: 19234-19239.
Lühn, K., A. Laskowska, J. Pielage, C. Klämbt, U. Ipe, D. Vestweber, and M.K. Wild. (2004). Identification and molecular cloning of a functional GDP-fucose transporter in Drosophila melanogaster. Exp Cell Res 301: 242-250.
Laadhar, S., R. Ben Mansour, S. Marrakchi, N. Miled, M. Ennouri, J. Fischer, M.A. Kaddechi, H. Turki, and F. Fakhfakh. (2019). Identification of a novel missense mutation in NIPAL4 gene: First 3D model construction predicted its pathogenicity. Mol Genet Genomic Med e1104. [Epub: Ahead of Print]
Ladwig, F., M. Stahl, U. Ludewig, A.A. Hirner, U.Z. Hammes, R. Stadler, K. Harter, and W. Koch. (2012). Siliques are Red1 from Arabidopsis acts as a bidirectional amino acid transporter that is crucial for the amino acid homeostasis of siliques. Plant Physiol. 158: 1643-1655.
Lam, V.H., J.H. Lee, A. Silverio, H. Chan, K.M. Gomolplitinant, T.L. Povolotsky, E. Orlova, E.I. Sun, C.H. Welliver, and M.H. Saier, Jr. (2011). Pathways of transport protein evolution: recent advances. Biol Chem 392: 5-12.
Lee, Y., T. Nishizawa, M. Takemoto, K. Kumazaki, K. Yamashita, K. Hirata, A. Minoda, S. Nagatoishi, K. Tsumoto, R. Ishitani, and O. Nureki. (2017). Structure of the triose-phosphate/phosphate translocator reveals the basis of substrate specificity. Nat Plants. [Epub: Ahead of Print]
Lefèvre, C., B. Bouadjar, A. Karaduman, F. Jobard, S. Saker, M. Ozguc, M. Lathrop, J.F. Prud''homme, and J. Fischer. (2004). Mutations in ichthyin a new gene on chromosome 5q33 in a new form of autosomal recessive congenital ichthyosis. Hum Mol Genet 13: 2473-2482.
Lehane AM. and Kirk K. (2010). Efflux of a range of antimalarial drugs and 'chloroquine resistance reversers' from the digestive vacuole in malaria parasites with mutant PfCRT. Mol Microbiol. 77(4):1039-51.
Lehner, I., D. Basting, B. Meyer, W. Haase, T. Manolikas, C. Kaiser, M. Karas, and C. Glaubitz. (2008). The key residue for substrate transport (Glu14) in the EmrE dimer is asymmetric. J. Biol. Chem. 283: 3281-3288.
Lescano, C.I., C. Martini, C.A. González, and M. Desimone. (2016). Allantoin accumulation mediated by allantoinase downregulation and transport by Ureide Permease 5 confers salt stress tolerance to Arabidopsis plants. Plant Mol. Biol. 91: 581-595.
Lescano, I., M.F. Bogino, C. Martini, T.M. Tessi, C.A. González, K. Schumacher, and M. Desimone. (2019). Arabidopsis thaliana Ureide Permease 5 (AtUPS5) connects cell compartments involved in Ureide metabolism. Plant Physiol. [Epub: Ahead of Print]
Leuzzi, A., M.L. Di Martino, R. Campilongo, M. Falconi, M. Barbagallo, L. Marcocci, P. Pietrangeli, M. Casalino, M. Grossi, G. Micheli, B. Colonna, and G. Prosseda. (2015). Multifactor Regulation of the MdtJI Polyamine Transporter in Shigella. PLoS One 10: e0136744.
Li, D. and S. Mukhopadhyay. (2019). Functional analyses of the UDP-galactose transporter SLC35A2 using the binding of bacterial Shiga toxins as a novel activity assay. Glycobiology. [Epub: Ahead of Print]
Li, J., A. Sae Her, and N.J. Traaseth. (2021). Asymmetric protonation of glutamate residues drives a preferred transport pathway in EmrE. Proc. Natl. Acad. Sci. USA 118:.
Li, W., K. Wu, Y. Liu, Y. Yang, W. Wang, X. Li, Y. Zhang, Q. Zhang, R. Zhou, and H. Tang. (2020). Molecular cloning of SLC35D3 and analysis of its role during porcine intramuscular preadipocyte differentiation. BMC Genet 21: 20.
Lim, L., C.P. Sayers, C.D. Goodman, and G.I. McFadden. (2016). Targeting of a Transporter to the Outer Apicoplast Membrane in the Human Malaria Parasite Plasmodium falciparum. PLoS One 11: e0159603.
Linka, M., A. Jamai, and A.P. Weber. (2008). Functional characterization of the plastidic phosphate translocator gene family from the thermo-acidophilic red alga Galdieria sulphuraria reveals specific adaptations of primary carbon partitioning in green plants and red algae. Plant Physiol. 148: 1487-1496.
Lipiński, P., K.M. Stępień, E. Ciara, A. Tylki-Szymańska, and A. Jezela-Stanek. (2021). Skeletal and Bone Mineral Density Features, Genetic Profile in Congenital Disorders of Glycosylation: Review. Diagnostics (Basel) 11:.
Livshits, V.A., N.P. Zakataeva, B.B. Aleshin, and M.V. Vitushkina. (2003). Identification and characterization of the new gene rhtA involved in threonine and homoserine efflux in Escherichia coli. Res. Microbiol. 154: 123-135.